L-serine biosynthesis in Escherichia coli (strain K12 / MC4100 / BW2952)

Class: Amino-acid biosynthesis

Sub-pathway: L-serine from 3-phospho-D-glycerate
Step 2 of 3: Phosphoserine aminotransferase, gene serC (BWG_0759), UniProt C4ZQ33, EC 2.6.1.52
  O-phospho-L-serine + 2-oxoglutarate = 3-phosphooxypyruvate + L-glutamate [RHEA:14329]
  4-(phosphooxy)-L-threonine + 2-oxoglutarate = (R)-3-hydroxy-2-oxo-4-phosphooxybutanoate + L-glutamate [RHEA:16573]
  Cofactors: pyridoxal 5'-phosphate
  Location: Cytoplasm
  Evidence for the pathway: by sequence model
